Pathway figure: Network analysis of Ly6D, Ly6E, Ly6K, and Ly6H genes
Paper: Emerging Role of Lymphocyte Antigen-6 Family of Genes in Cancer and Immune Cells. Geeta Upadhyay. Front Immunol. 2019;10:819. PMC6491625, F5
Text mining of the figure suggests these Homo sapiens genes: IFNG, VEGFA, PPARA, AHR, CD27, CD3E, FOSL2, FOSL1, FOS, CREB1, JUN, RARB, RARA, EBF1, CEBPB, CD2, LY6D, CYP19A1, LY6K, LY6E, ALB, TEX101, BLNK, IL2, MIR155, CD247, CD8A, LY6H, PAX3, HLA-C, TNF

Caption: Network analysis of Ly6D, Ly6E, Ly6K, and Ly6H genes. (A) Pathway studio network analysis showed that LY6 signaling is involved in broad range of molecules including growth factor, nuclear receptor, and micro RNAs. The upstream regulators are not highlighted, the downstream effectors are highlighted with blue, and the potential binding partners are highlighted with green. (B) Pathway studio network analysis showed that Ly6 gene family affect multitude of cellular fate and cell-cell interaction with microenvironment ranging from growth, apoptosis, autophagy, immune response ().
